A scenario is the conversion of a defined substrate into a defined product. Each reaction list is pooled over the scenarios named above it and their alternative paths, so a single conversion may use only some of its reactions.

Scenarios: Fructose16BP to Pyruvate (7 paths); Fructose6P to Pyruvate (14 paths); Glucose to Glucose6P (2 paths); Glucose to Glycerate3P (28 paths); Glucose to GlyceroneP (4 paths); Glucose to Phosphoenolpyruvate (28 paths); Glucose to Pyruvate (28 paths); Glucose6P to Pyruvate (28 paths); Glyceraldehyde3P to Pyruvate (3 paths); Phosphoenolpyruvate to Glucose6P (paths 1, 2, 3, 4, 5, 6, 7, 8); Pyruvate to Phosphoenolpyruvate (2 paths)
  H2O + ATP + Pyruvate <=> Phosphate + AMP + Phosphoenolpyruvate + 2 H+ (EC 2.7.9.2)
  ATP + Pyruvate <=> ADP + Phosphoenolpyruvate + H+ (EC 2.7.1.40)
  ATP + Phosphate + Pyruvate <=> PPi + AMP + Phosphoenolpyruvate + H+ (EC 2.7.9.1)
  2-Phospho-D-glycerate <=> H2O + Phosphoenolpyruvate (EC 4.2.1.11)
  2-Phospho-D-glycerate <=> 3-Phosphoglycerate (EC 5.4.2.1, 5.4.2.11, 5.4.2.12)
  ATP + 3-Phosphoglycerate <=> ADP + 1,3-Bisphospho-D-glycerate (EC 2.7.2.3)
  NAD + Phosphate + Glyceraldehyde3-phosphate <=> NADH + H+ + 1,3-Bisphospho-D-glycerate (EC 1.2.1.12, 1.2.1.59)
  NADP + Phosphate + Glyceraldehyde3-phosphate <=> NADPH + H+ + 1,3-Bisphospho-D-glycerate (EC 1.2.1.13, 1.2.1.59)
  ATP + beta-D-Glucose <=> ADP + H+ + beta-D-Glucose 6-phosphate (EC 2.7.1.1, 2.7.1.2)
  beta-D-Glucose 6-phosphate <=> D-fructose-6-phosphate (EC 5.3.1.9)
  ATP + alpha-D-Glucose <=> ADP + H+ + alpha-D-Glucose 6-phosphate (EC 2.7.1.1, 2.7.1.2)
  alpha-D-Glucose 6-phosphate <=> beta-D-Fructose 6-phosphate (EC 5.3.1.9)
  PPi + beta-D-Fructose 6-phosphate <=> Phosphate + H+ + beta-D-Fructose 1,6-bisphosphate (EC 2.7.1.90)
  beta-D-Fructose 1,6-bisphosphate <=> Glycerone-phosphate + Glyceraldehyde3-phosphate (EC 4.1.2.13)
  Glyceraldehyde3-phosphate <=> Glycerone-phosphate (EC 5.3.1.1)
  H2O + NADP + Glyceraldehyde3-phosphate => NADPH + 2 H+ + 3-Phosphoglycerate (EC 1.2.1.9)
  ATP + beta-D-Fructose 6-phosphate <=> ADP + H+ + beta-D-Fructose 1,6-bisphosphate (EC 2.7.1.11)
  H2O + beta-D-Fructose 1,6-bisphosphate <=> Phosphate + beta-D-Fructose 6-phosphate (EC 3.1.3.11)

Scenario: GlyceroneP to Pyruvate (3 paths)
  H2O + ATP + Pyruvate <=> Phosphate + AMP + Phosphoenolpyruvate + 2 H+ (EC 2.7.9.2)
  ATP + Pyruvate <=> ADP + Phosphoenolpyruvate + H+ (EC 2.7.1.40)
  ATP + Phosphate + Pyruvate <=> PPi + AMP + Phosphoenolpyruvate + H+ (EC 2.7.9.1)
  2-Phospho-D-glycerate <=> H2O + Phosphoenolpyruvate (EC 4.2.1.11)
  Glyceraldehyde3-phosphate <=> Glycerone-phosphate (EC 5.3.1.1)
  H2O + NADP + Glyceraldehyde3-phosphate => NADPH + 2 H+ + 3-Phosphoglycerate (EC 1.2.1.9)
  ATP + 3-Phosphoglycerate <=> ADP + 1,3-Bisphospho-D-glycerate (EC 2.7.2.3)
  NAD + Phosphate + Glyceraldehyde3-phosphate <=> NADH + H+ + 1,3-Bisphospho-D-glycerate (EC 1.2.1.12, 1.2.1.59)
  NADP + Phosphate + Glyceraldehyde3-phosphate <=> NADPH + H+ + 1,3-Bisphospho-D-glycerate (EC 1.2.1.13, 1.2.1.59)
  2-Phospho-D-glycerate <=> 3-Phosphoglycerate (EC 5.4.2.1, 5.4.2.11, 5.4.2.12)
  ATP + beta-D-Glucose <=> ADP + H+ + beta-D-Glucose 6-phosphate (EC 2.7.1.1, 2.7.1.2)
  beta-D-Glucose 6-phosphate <=> D-fructose-6-phosphate (EC 5.3.1.9)
  ATP + alpha-D-Glucose <=> ADP + H+ + alpha-D-Glucose 6-phosphate (EC 2.7.1.1, 2.7.1.2)
  alpha-D-Glucose 6-phosphate <=> beta-D-Fructose 6-phosphate (EC 5.3.1.9)
  PPi + beta-D-Fructose 6-phosphate <=> Phosphate + H+ + beta-D-Fructose 1,6-bisphosphate (EC 2.7.1.90)
  H2O + beta-D-Fructose 1,6-bisphosphate <=> Phosphate + beta-D-Fructose 6-phosphate (EC 3.1.3.11)
  ATP + beta-D-Fructose 6-phosphate <=> ADP + H+ + beta-D-Fructose 1,6-bisphosphate (EC 2.7.1.11)

Scenario: Phosphoenolpyruvate to Glucose6P (path 9)
  ATP + Pyruvate <=> ADP + Phosphoenolpyruvate + H+ (EC 2.7.1.40)
  2-Phospho-D-glycerate <=> H2O + Phosphoenolpyruvate (EC 4.2.1.11)
  2-Phospho-D-glycerate <=> 3-Phosphoglycerate (EC 5.4.2.1, 5.4.2.11, 5.4.2.12)
  ATP + 3-Phosphoglycerate <=> ADP + 1,3-Bisphospho-D-glycerate (EC 2.7.2.3)
  NAD + Phosphate + Glyceraldehyde3-phosphate <=> NADH + H+ + 1,3-Bisphospho-D-glycerate (EC 1.2.1.12, 1.2.1.59)
  NADP + Phosphate + Glyceraldehyde3-phosphate <=> NADPH + H+ + 1,3-Bisphospho-D-glycerate (EC 1.2.1.13, 1.2.1.59)
  ATP + beta-D-Glucose <=> ADP + H+ + beta-D-Glucose 6-phosphate (EC 2.7.1.1, 2.7.1.2)
  beta-D-Glucose 6-phosphate <=> D-fructose-6-phosphate (EC 5.3.1.9)
  ATP + alpha-D-Glucose <=> ADP + H+ + alpha-D-Glucose 6-phosphate (EC 2.7.1.1, 2.7.1.2)
  alpha-D-Glucose 6-phosphate <=> beta-D-Fructose 6-phosphate (EC 5.3.1.9)
  ATP + beta-D-Fructose 6-phosphate <=> ADP + H+ + beta-D-Fructose 1,6-bisphosphate (EC 2.7.1.11)
  beta-D-Fructose 1,6-bisphosphate <=> Glycerone-phosphate + Glyceraldehyde3-phosphate (EC 4.1.2.13)
  Glyceraldehyde3-phosphate <=> Glycerone-phosphate (EC 5.3.1.1)
  H2O + beta-D-Fructose 1,6-bisphosphate <=> Phosphate + beta-D-Fructose 6-phosphate (EC 3.1.3.11)

Scenario: Phosphoenolpyruvate to Glucose6P (path 10)
  ATP + Pyruvate <=> ADP + Phosphoenolpyruvate + H+ (EC 2.7.1.40)
  ATP + Phosphate + Pyruvate <=> PPi + AMP + Phosphoenolpyruvate + H+ (EC 2.7.9.1)
  2-Phospho-D-glycerate <=> H2O + Phosphoenolpyruvate (EC 4.2.1.11)
  2-Phospho-D-glycerate <=> 3-Phosphoglycerate (EC 5.4.2.1, 5.4.2.11, 5.4.2.12)
  ATP + 3-Phosphoglycerate <=> ADP + 1,3-Bisphospho-D-glycerate (EC 2.7.2.3)
  NAD + Phosphate + Glyceraldehyde3-phosphate <=> NADH + H+ + 1,3-Bisphospho-D-glycerate (EC 1.2.1.12, 1.2.1.59)
  ATP + beta-D-Glucose <=> ADP + H+ + beta-D-Glucose 6-phosphate (EC 2.7.1.1, 2.7.1.2)
  beta-D-Glucose 6-phosphate <=> D-fructose-6-phosphate (EC 5.3.1.9)
  ATP + alpha-D-Glucose <=> ADP + H+ + alpha-D-Glucose 6-phosphate (EC 2.7.1.1, 2.7.1.2)
  alpha-D-Glucose 6-phosphate <=> beta-D-Fructose 6-phosphate (EC 5.3.1.9)
  PPi + beta-D-Fructose 6-phosphate <=> Phosphate + H+ + beta-D-Fructose 1,6-bisphosphate (EC 2.7.1.90)
  beta-D-Fructose 1,6-bisphosphate <=> Glycerone-phosphate + Glyceraldehyde3-phosphate (EC 4.1.2.13)
  Glyceraldehyde3-phosphate <=> Glycerone-phosphate (EC 5.3.1.1)
  ATP + beta-D-Fructose 6-phosphate <=> ADP + H+ + beta-D-Fructose 1,6-bisphosphate (EC 2.7.1.11)
  H2O + beta-D-Fructose 1,6-bisphosphate <=> Phosphate + beta-D-Fructose 6-phosphate (EC 3.1.3.11)

Scenario: Phosphoenolpyruvate to Glucose6P (path 11)
  H2O + ATP + Pyruvate <=> Phosphate + AMP + Phosphoenolpyruvate + 2 H+ (EC 2.7.9.2)
  ATP + Pyruvate <=> ADP + Phosphoenolpyruvate + H+ (EC 2.7.1.40)
  2-Phospho-D-glycerate <=> H2O + Phosphoenolpyruvate (EC 4.2.1.11)
  2-Phospho-D-glycerate <=> 3-Phosphoglycerate (EC 5.4.2.1, 5.4.2.11, 5.4.2.12)
  ATP + 3-Phosphoglycerate <=> ADP + 1,3-Bisphospho-D-glycerate (EC 2.7.2.3)
  NAD + Phosphate + Glyceraldehyde3-phosphate <=> NADH + H+ + 1,3-Bisphospho-D-glycerate (EC 1.2.1.12, 1.2.1.59)
  NADP + Phosphate + Glyceraldehyde3-phosphate <=> NADPH + H+ + 1,3-Bisphospho-D-glycerate (EC 1.2.1.13, 1.2.1.59)
  ATP + beta-D-Glucose <=> ADP + H+ + beta-D-Glucose 6-phosphate (EC 2.7.1.1, 2.7.1.2)
  beta-D-Glucose 6-phosphate <=> D-fructose-6-phosphate (EC 5.3.1.9)
  beta-D-Fructose 1,6-bisphosphate <=> Glycerone-phosphate + Glyceraldehyde3-phosphate (EC 4.1.2.13)
  Glyceraldehyde3-phosphate <=> Glycerone-phosphate (EC 5.3.1.1)
  ATP + alpha-D-Glucose <=> ADP + H+ + alpha-D-Glucose 6-phosphate (EC 2.7.1.1, 2.7.1.2)
  alpha-D-Glucose 6-phosphate <=> beta-D-Fructose 6-phosphate (EC 5.3.1.9)
  H2O + beta-D-Fructose 1,6-bisphosphate <=> Phosphate + beta-D-Fructose 6-phosphate (EC 3.1.3.11)
  H2O + NADP + Glyceraldehyde3-phosphate => NADPH + 2 H+ + 3-Phosphoglycerate (EC 1.2.1.9)

Name of this SEED subsystem: Glycolysis and Gluconeogenesis